Ubiquinone biosynthesis in Rhizobium meliloti (strain 1021) (Ensifer meliloti) (Sinorhizobium meliloti)

Class: Cofactor biosynthesis

Member: Ubiquinone/menaquinone biosynthesis C-methyltransferase UbiE, gene ubiE (R00364), UniProt Q92SK7, EC 2.1.1.163, 2.1.1.201
  a 2-demethylmenaquinol + S-adenosyl-L-methionine = a menaquinol + S-adenosyl-L-homocysteine + H(+) [RHEA:42640]
  a 2-methoxy-6-(all-trans-polyprenyl)benzene-1,4-diol + S-adenosyl-L-methionine = a 5-methoxy-2-methyl-3-(all-trans-polyprenyl)benzene-1,4-diol + S-adenosyl-L-homocysteine + H(+) [RHEA:28286]
  Evidence for the pathway: by sequence model
Member: Ubiquinone biosynthesis O-methyltransferase, gene ubiG (R02615), UniProt Q92MK1, EC 2.1.1.222, 2.1.1.64
  a 3-demethylubiquinol + S-adenosyl-L-methionine = a ubiquinol + S-adenosyl-L-homocysteine + H(+) [RHEA:44380]
  a 3-(all-trans-polyprenyl)benzene-1,2-diol + S-adenosyl-L-methionine = a 2-methoxy-6-(all-trans-polyprenyl)phenol + S-adenosyl-L-homocysteine + H(+) [RHEA:31411]
  Evidence for the pathway: by sequence model
